A lipid-related gene of Arabidopsis thaliana (LIPID MAPS Proteome Database).

EC Number: 3.1.3.95
Biophysicochemical Properties: Kinetic parameters: KM=216.5 uM for PtdIns3P {ECO:0000269 PubMed:22324391}; KM=158.2 uM for PtdIns3,5P(2) {ECO:0000269 PubMed:22324391}; Vmax=15.4 pmol/min/mg enzyme with PtdIns3P as substrate {ECO:0000269 PubMed:22324391}; Vmax=28.4 pmol/min/mg enzyme with PtdIns3,5P(2) as substrate {ECO:0000269 PubMed:22324391};
Catalytic Activity: 1-phosphatidyl-1D-myo-inositol 3,5- bisphosphate + H(2)O = 1-phosphatidyl-1D-myo-inositol 5-phosphate + phosphate. {ECO:0000269 PubMed:22324391}.
Catalytic Activity: 1-phosphatidyl-1D-myo-inositol 3-phosphate + H(2)O = 1-phosphatidyl-1D-myo-inositol + phosphate. {ECO:0000269 PubMed:22324391}.
Disruption Phenotype: No visible phenotype in both normal and dehydration conditions. {ECO:0000269 PubMed:22324391}.
Function: Phosphatase with phosphoinositide 3'-phosphatase activity that can use phosphatidylinositol-3-phosphate (PtdIns3P) and phosphatidylinositol-3,5-diphosphate (PtdIns3,5P(2)) as substrates and produces phosphatidylinositol-5-phosphate (PtdIns5P); participates in pathway(s) that transfer gene regulatory signals to the nucleus. {ECO:0000269 PubMed:22324391}.
Similarity: Belongs to the protein-tyrosine phosphatase family. Non-receptor class myotubularin subfamily. {ECO:0000305}.
Similarity: Contains 1 GRAM domain. {ECO:0000305}.
Similarity: Contains 1 myotubularin phosphatase domain. {ECO:0000255 PROSITE-ProRule:PRU00669}.
Subcellular Location: Cytoplasm {ECO:0000269 PubMed:22324391}. Note=Highly concentrated at the peripheral lobes of the epidermal cells.
Tissue Specificity: Mostly expressed in flowers and roots, and, to a lower extent, in siliques and leaves. {ECO:0000269 PubMed:22324391}.
Reactome pathways: PI Metabolism; Synthesis of PIPs at the early endosome membrane; Synthesis of PIPs at the late endosome membrane; Synthesis of PIPs at the plasma membrane
GO function: phosphatidylinositol-3,5-bisphosphate 3-phosphatase activity (IDA); phosphatidylinositol-3-phosphatase activity (IDA); protein tyrosine phosphatase activity (IEA)
GO process: intracellular signal transduction (IMP)
GO component: cytoplasm (IDA)
Domains: GRAM domain; Myotubularin-like phosphatase domain; Pleckstrin homology-like domain; Protein-tyrosine phosphatase, active site; Protein-tyrosine phosphatase-like

Name of this entry: AT5G04540, Myotubularin 2 (Arabidopsis thaliana).